Subunit: CPTP
Organism: Homo sapiens

Complexes listed under this subunit:
CPTP x2 [PDB; PDB:4k85, PDB:4k8n, PDB:4kf6, PDB:4k84, PDB:4kbs]